Caption: Overview of the mechanism underlying the apoptotic activity of bLF including activation of Fas signaling pathway in MDA-MB-231 cells (A), mitochondrial-related pathway in MCF-7 cells (B) and inhibition of plasmalemmal V-H+-ATPase proton pumping of highly metastatic cancer cells (V-ATPase), bacteria (F-ATPase) as well as yeast (Pma1p). (A,B) The internalized, Apo-bLF and Fe-bLF via membrane bound LF receptors in the process of endocytosis, induce or/and inhibit key apoptotic proteins. (C) The inhibition of proton efflux trigger extracellular alkalinisation and intracellular acidification. Modulation of key apoptotic molecules level or processes that lead to cell death are indicated by the red arrows. pHi: intracellular pH; pHlys: lysosomal pH; pHvac: vacuolar pH; [ATP]i: intracellular ATP concentration; ψpm: plasma membrane potential. Illustration was created in BioRender.com (accessed on 21 April 2022) based on [,].
Paper: Lactoferrin as a Human Genome “Guardian”—An Overall Point of View. Iwona Bukowska-Ośko, et al. Int J Mol Sci. 2022 May;23(9):5248. PMC9105968, F6
Pathway figure: Lactoferrin as a Human Genome “Guardian”—An Overall Point of View
